Enzyme: dioscin glycosidase (3-O-beta-D-Glc-diosgenin-forming)
EC 3.2.1.190
Class: Hydrolases > Glycosylases > Glycosidases, i.e. enzymes that hydrolyse O- and S-glycosyl compounds
Systematic name: 3-O-[alpha-L-Rha-(1->4)-[alpha-L-Rha-(1->2)]-beta-D-Glc]diosgenin (3-O-beta-D-Glc-diosgenin-forming)
Also called: dioscin-alpha-L-rhamnosidase

## Reaction
- 3-O-[alpha-L-Rha-(1->4)-[alpha-L-Rha-(1->2)]-beta-D-Glc]diosgenin + 2 H2O = 2 L-rhamnopyranose + diosgenin 3-O-beta-D-glucopyranoside

## Reactions in KEGG
- Dioscin + 2 H2O <=> 2 L-Rhamnose + Diosgenin 3-O-beta-D-glucopyranoside (R10582)

## Substrates
- 3-O-[alpha-L-Rha-(1->4)-[alpha-L-Rha-(1->2)]-beta-D-Glc]diosgenin; H2O

## Products
- L-rhamnopyranose; diosgenin 3-O-beta-D-glucopyranoside

## Comment
- The enzyme is involved in the hydrolysis of the steroid saponin dioscin by the digestive system of Sus scrofa (pig). cf. EC 3.2.1.189, dioscin glycosidase (diosgenin-forming).

## History
- EC 3.2.1.190 created 2013

## References
- Qian S et al. Purification and characterization of dioscin-alpha-L-rhamnosidase from pig liver. Chem Pharm Bull (Tokyo) 53:911-4 (2005) PMID:16079518
